L-threonine biosynthesis in Prochlorococcus marinus (strain NATL1A)

Class: Amino-acid biosynthesis

Sub-pathway: L-threonine from L-aspartate
Step 4 of 5: Homoserine kinase, gene thrB (NATL1_06511), UniProt A2C153, EC 2.7.1.39
  L-homoserine + ATP = O-phospho-L-homoserine + ADP + H(+) [RHEA:13985]
  Location: Cytoplasm
  Evidence for the pathway: by sequence model
